CTC1: pathway-derived functional interactions
Reactome functional interaction network. Organism: Homo sapiens.

- CTC1 acts on and is acted on by [activation, catalysis, same complex, shared input] ACD, POLA1, POLA2, POT1, PRIM1, PRIM2, TERF1, TERF2, TERF2IP, TINF2.
- CTC1 acts on and is acted on by [catalysis, same complex, shared input] STN1, TEN1.
- CTC1 is functionally linked, without direction, to [shared input] RFC1, RFC2, RFC3, RFC4, RFC5.